Pathway figure: Metabolic pathway of oxalic acid
Paper: Hippuric Acid as a Significant Regulator of Supersaturation in Calcium Oxalate Lithiasis: The Physiological Evidence. Stoyanka S. Atanassova, et al. Biomed Res Int. 2013;2013:374950. PMC3838840, F2
